1,2-dihydroxy-6-methylcyclohexa-3,5-dienecarboxylate dehydrogenase
Rhea reaction RHEA:15657

Enzyme classification: EC 1.3.1.68, 1,2-dihydroxy-6-methylcyclohexa-3,5-dienecarboxylate dehydrogenase
Equation: 1,6-dihydroxy-2-methylcyclohexa-2,4-dienecarboxylate + NAD(+) = 3-methylcatechol + CO2 + NADH
Left side:
- 1,6-dihydroxy-2-methylcyclohexa-2,4-dienecarboxylate [1,6-dihydroxy-2-methylcyclohexa-2,4-diene-1-carboxylate]: CHEBI:57640; formula C8H9O4, charge -1; SMILES CC1=CC=CC(O)C1(O)C(=O)[O-]
- NAD(+) [NAD(1−)]: CHEBI:57540; formula C21H26N7O14P2, charge -1; SMILES NC(=O)c1ccc[n+]([C@@H]2O[C@H](COP(=O)([O-])OP(=O)([O-])OC[C@H]3O[C@@H](n4cnc5c(N)ncnc54)[C@H](O)[C@@H]3O)[C@@H](O)[C@H]2O)c1
Right side:
- 3-methylcatechol: CHEBI:18404; formula C7H8O2, charge 0; SMILES Cc1cccc(O)c1O
- CO2 [carbon dioxide]: CHEBI:16526; formula CO2, charge 0; SMILES O=C=O
- NADH [NADH(2−)]: CHEBI:57945; formula C21H27N7O14P2, charge -2; SMILES NC(=O)C1=CN([C@@H]2O[C@H](COP(=O)([O-])OP(=O)([O-])OC[C@H]3O[C@@H](n4cnc5c(N)ncnc54)[C@H](O)[C@@H]3O)[C@@H](O)[C@H]2O)C=CC1
Reaction SMILES (left to right): CC1=CC=CC(O)C1(O)C(=O)[O-].NC(=O)C1=CC=C[N+]([C@@H]2O[C@H](COP(=O)([O-])OP(=O)([O-])OC[C@H]3O[C@@H](N4C=NC5=C4N=CN=C5N)[C@H](O)[C@@H]3O)[C@@H](O)[C@H]2O)=C1>>CC1=C(O)C(O)=CC=C1.O=C=O.NC(=O)C1=CN([C@@H]2O[C@H](COP(=O)([O-])OP(=O)([O-])OC[C@H]3O[C@@H](N4C=NC5=C4N=CN=C5N)[C@H](O)[C@@H]3O)[C@@H](O)[C@H]2O)C=CC1
Status: approved, chemically balanced.
Gene Ontology function: GO:0018521 1,2-dihydroxy-6-methylcyclohexa-3,5-dienecarboxylate dehydrogenase activity
Cross-references: MetaCyc 1.3.1.68-RXN; MetaCyc 1.3.1.68-RXN; KEGG R05314

Literature: PMID:1371658
